FMN(in) + AMP(out) = FMN(out) + AMP(in)
Rhea reaction RHEA:73091

Left side:
- FMN [FMN(3−)] (inside): CHEBI:58210; formula C17H18N4O9P, charge -3; SMILES Cc1cc2nc3c(=O)[n-]c(=O)nc-3n(C[C@H](O)[C@H](O)[C@H](O)COP(=O)([O-])[O-])c2cc1C
- AMP [adenosine 5'-monophosphate(2−)] (outside): CHEBI:456215; formula C10H12N5O7P, charge -2; SMILES Nc1ncnc2c1ncn2[C@@H]1O[C@H](COP(=O)([O-])[O-])[C@@H](O)[C@H]1O
Right side:
- FMN [FMN(3−)] (outside): CHEBI:58210; formula C17H18N4O9P, charge -3; SMILES Cc1cc2nc3c(=O)[n-]c(=O)nc-3n(C[C@H](O)[C@H](O)[C@H](O)COP(=O)([O-])[O-])c2cc1C
- AMP [adenosine 5'-monophosphate(2−)] (inside): CHEBI:456215; formula C10H12N5O7P, charge -2; SMILES Nc1ncnc2c1ncn2[C@@H]1O[C@H](COP(=O)([O-])[O-])[C@@H](O)[C@H]1O
Reaction SMILES (left to right): CC1=C(C)C=C2C(=C1)/N=C1/C(=O)[N-]C(=O)N=C1N2C[C@H](O)[C@H](O)[C@H](O)COP(=O)([O-])[O-].NC1=NC=NC2=C1N=CN2[C@@H]1O[C@H](COP(=O)([O-])[O-])[C@@H](O)[C@H]1O>>CC1=C(C)C=C2C(=C1)/N=C1/C(=O)[N-]C(=O)N=C1N2C[C@H](O)[C@H](O)[C@H](O)COP(=O)([O-])[O-].NC1=NC=NC2=C1N=CN2[C@@H]1O[C@H](COP(=O)([O-])[O-])[C@@H](O)[C@H]1O
Status: approved, transport across a membrane, chemically balanced.
Comment: According to PMID:22185573, it is not clear if the antiporter activity is affected by the membrane potential or by the proton electrochemical gradient.

Enzymes curated in Swiss-Prot (2 proteins, 2 organisms):
- Homo sapiens (Human): SLC25A17, Peroxisomal membrane protein PMP34 (O43808; experimental; PMID:22185573)
- Mus musculus (Mouse): Slc25a17, Peroxisomal membrane protein PMP34 (O70579; by similarity)

Literature: PMID:22185573
